MNXR180063: TR_met1106_c_x

Reaction: (S)-coclaurine (MNXM1370976) [side 1] = (S)-coclaurine (MNXM1370976) [side 2]
Mass and charge balanced. Transport between compartments.
Compounds:
- (S)-coclaurine (MNXM1370976; chebi:57581), C17H20NO3, charge 1, SMILES COC1=C(O)C=C2C(=C1)CC[NH2+][C@H]2CC1=CC=C(O)C=C1

The same reaction in each source database:
- ModelSEED rxn31845 (TR_met1106_c_x): (S)-Coclaurine [inside] = (S)-Coclaurine [outside]
